Dibenzofurans, Polychlorinated
Rattus norvegicus, Comparative Toxicogenomics Database, MeSH D000072338

Dibenzofurans, Polychlorinated analog results in increased activity of protein:
- Ahr (PMID 28669845)

Interactions in context:
- [Hydrocarbons, Chlorinated co-treated with Polychlorinated Biphenyls co-treated with methylmercuric chloride co-treated with Dibenzofurans, Polychlorinated co-treated with Polychlorinated Dibenzodioxins] results in decreased expression of A2M mRNA (PMID 30744511)
- [Hydrocarbons, Chlorinated co-treated with Polychlorinated Biphenyls co-treated with methylmercuric chloride co-treated with Dibenzofurans, Polychlorinated co-treated with Polychlorinated Dibenzodioxins] results in decreased expression of ABCA8A mRNA (PMID 30744511)
- [3,4,5,3',4'-pentachlorobiphenyl co-treated with 3,4,5,3',4',5'-hexachlorobiphenyl co-treated with Dibenzofurans, Polychlorinated co-treated with Polychlorinated Dibenzodioxins] results in decreased expression of ACOT5 mRNA (PMID 30744511)
- [3,4,5,3',4'-pentachlorobiphenyl co-treated with 3,4,5,3',4',5'-hexachlorobiphenyl co-treated with Dibenzofurans, Polychlorinated co-treated with Polychlorinated Dibenzodioxins] results in decreased expression of ADTRP mRNA (PMID 30744511)
- Dibenzofurans, Polychlorinated analog binds to and results in increased activity of AHR protein (PMID 12850102)
- [3,4,5,3',4'-pentachlorobiphenyl co-treated with 3,4,5,3',4',5'-hexachlorobiphenyl co-treated with Dibenzofurans, Polychlorinated co-treated with Polychlorinated Dibenzodioxins] results in decreased expression of AHSP mRNA (PMID 30744511)
- [Hydrocarbons, Chlorinated co-treated with Polychlorinated Biphenyls co-treated with methylmercuric chloride co-treated with Dibenzofurans, Polychlorinated co-treated with Polychlorinated Dibenzodioxins] results in increased expression of AKAP5 mRNA (PMID 30744511)
- [3,4,5,3',4'-pentachlorobiphenyl co-treated with 3,4,5,3',4',5'-hexachlorobiphenyl co-treated with Dibenzofurans, Polychlorinated co-treated with Polychlorinated Dibenzodioxins] results in decreased expression of AKR1C1 mRNA (PMID 30744511)
- [3,4,5,3',4'-pentachlorobiphenyl co-treated with 3,4,5,3',4',5'-hexachlorobiphenyl co-treated with Dibenzofurans, Polychlorinated co-treated with Polychlorinated Dibenzodioxins] results in decreased expression of AKR1C12 mRNA (PMID 30744511)
- [Hydrocarbons, Chlorinated co-treated with Polychlorinated Biphenyls co-treated with methylmercuric chloride co-treated with Dibenzofurans, Polychlorinated co-treated with Polychlorinated Dibenzodioxins] results in decreased expression of AKR1C12 mRNA (PMID 30744511)
- [3,4,5,3',4'-pentachlorobiphenyl co-treated with 3,4,5,3',4',5'-hexachlorobiphenyl co-treated with Dibenzofurans, Polychlorinated co-treated with Polychlorinated Dibenzodioxins] results in decreased expression of AKR1C2 mRNA (PMID 30744511)
- [Hydrocarbons, Chlorinated co-treated with Polychlorinated Biphenyls co-treated with methylmercuric chloride co-treated with Dibenzofurans, Polychlorinated co-treated with Polychlorinated Dibenzodioxins] results in increased expression of AKR7A3 mRNA (PMID 30744511)
- [Hydrocarbons, Chlorinated co-treated with Polychlorinated Biphenyls co-treated with methylmercuric chloride co-treated with Dibenzofurans, Polychlorinated co-treated with Polychlorinated Dibenzodioxins] results in increased expression of ALDH1A1 mRNA (PMID 30744511)
- [3,4,5,3',4'-pentachlorobiphenyl co-treated with 3,4,5,3',4',5'-hexachlorobiphenyl co-treated with Dibenzofurans, Polychlorinated co-treated with Polychlorinated Dibenzodioxins] results in decreased expression of ALDH1A7 mRNA (PMID 30744511)
- [Hydrocarbons, Chlorinated co-treated with Polychlorinated Biphenyls co-treated with methylmercuric chloride co-treated with Dibenzofurans, Polychlorinated co-treated with Polychlorinated Dibenzodioxins] results in increased expression of ALDH1A7 mRNA (PMID 30744511)
- [Hydrocarbons, Chlorinated co-treated with Polychlorinated Biphenyls co-treated with methylmercuric chloride co-treated with Dibenzofurans, Polychlorinated co-treated with Polychlorinated Dibenzodioxins] results in increased expression of AOX1 mRNA (PMID 30744511)
- [Hydrocarbons, Chlorinated co-treated with Polychlorinated Biphenyls co-treated with methylmercuric chloride co-treated with Dibenzofurans, Polychlorinated co-treated with Polychlorinated Dibenzodioxins] results in increased expression of ARHGEF19 mRNA (PMID 30744511)
- [3,4,5,3',4'-pentachlorobiphenyl co-treated with 3,4,5,3',4',5'-hexachlorobiphenyl co-treated with Dibenzofurans, Polychlorinated co-treated with Polychlorinated Dibenzodioxins] results in increased expression of ASCL5 mRNA (PMID 30744511)
- [3,4,5,3',4'-pentachlorobiphenyl co-treated with 3,4,5,3',4',5'-hexachlorobiphenyl co-treated with Dibenzofurans, Polychlorinated co-treated with Polychlorinated Dibenzodioxins] results in increased expression of CASP12 mRNA (PMID 30744511)
- [Hydrocarbons, Chlorinated co-treated with Polychlorinated Biphenyls co-treated with methylmercuric chloride co-treated with Dibenzofurans, Polychlorinated co-treated with Polychlorinated Dibenzodioxins] results in increased expression of CCL5 mRNA (PMID 30744511)
- [Hydrocarbons, Chlorinated co-treated with Polychlorinated Biphenyls co-treated with methylmercuric chloride co-treated with Dibenzofurans, Polychlorinated co-treated with Polychlorinated Dibenzodioxins] results in increased expression of CEACAM10 mRNA (PMID 30744511)
- [Hydrocarbons, Chlorinated co-treated with Polychlorinated Biphenyls co-treated with methylmercuric chloride co-treated with Dibenzofurans, Polychlorinated co-treated with Polychlorinated Dibenzodioxins] results in increased expression of CES1F mRNA (PMID 30744511)
- [Hydrocarbons, Chlorinated co-treated with Polychlorinated Biphenyls co-treated with methylmercuric chloride co-treated with Dibenzofurans, Polychlorinated co-treated with Polychlorinated Dibenzodioxins] results in decreased expression of CES2A mRNA (PMID 30744511)
- [3,4,5,3',4'-pentachlorobiphenyl co-treated with 3,4,5,3',4',5'-hexachlorobiphenyl co-treated with Dibenzofurans, Polychlorinated co-treated with Polychlorinated Dibenzodioxins] results in decreased expression of CFAP95 mRNA (PMID 30744511)
- [3,4,5,3',4'-pentachlorobiphenyl co-treated with 3,4,5,3',4',5'-hexachlorobiphenyl co-treated with Dibenzofurans, Polychlorinated co-treated with Polychlorinated Dibenzodioxins] results in increased expression of CIB2 mRNA (PMID 30744511)
- [3,4,5,3',4'-pentachlorobiphenyl co-treated with 3,4,5,3',4',5'-hexachlorobiphenyl co-treated with Dibenzofurans, Polychlorinated co-treated with Polychlorinated Dibenzodioxins] results in decreased expression of CLDN1 mRNA (PMID 30744511)
- [3,4,5,3',4'-pentachlorobiphenyl co-treated with 3,4,5,3',4',5'-hexachlorobiphenyl co-treated with Dibenzofurans, Polychlorinated co-treated with Polychlorinated Dibenzodioxins] results in decreased expression of COMT mRNA (PMID 30744511)
- [Polychlorinated Biphenyls co-treated with Polychlorinated Dibenzodioxins co-treated with Dibenzofurans, Polychlorinated] results in decreased expression of COMT mRNA (PMID 15858227)
- [Polychlorinated Biphenyls co-treated with Polychlorinated Dibenzodioxins co-treated with Dibenzofurans, Polychlorinated] results in increased expression of COMT mRNA (PMID 15858227)
- [Hydrocarbons, Chlorinated co-treated with Polychlorinated Biphenyls co-treated with methylmercuric chloride co-treated with Dibenzofurans, Polychlorinated co-treated with Polychlorinated Dibenzodioxins] results in increased expression of CPB1 mRNA (PMID 30744511)
- [3,4,5,3',4'-pentachlorobiphenyl co-treated with 3,4,5,3',4',5'-hexachlorobiphenyl co-treated with Dibenzofurans, Polychlorinated co-treated with Polychlorinated Dibenzodioxins] results in increased expression of CPN2 mRNA (PMID 30744511)
- [Hydrocarbons, Chlorinated co-treated with Polychlorinated Biphenyls co-treated with methylmercuric chloride co-treated with Dibenzofurans, Polychlorinated co-treated with Polychlorinated Dibenzodioxins] results in increased expression of CTRB1 mRNA (PMID 30744511)
- [3,4,5,3',4'-pentachlorobiphenyl co-treated with 3,4,5,3',4',5'-hexachlorobiphenyl co-treated with Dibenzofurans, Polychlorinated co-treated with Polychlorinated Dibenzodioxins] results in increased expression of CYP1A1 mRNA (PMID 30744511)
- [Hydrocarbons, Chlorinated co-treated with Polychlorinated Biphenyls co-treated with methylmercuric chloride co-treated with Dibenzofurans, Polychlorinated co-treated with Polychlorinated Dibenzodioxins] results in increased expression of CYP1A1 mRNA (PMID 30744511)
- [Polychlorinated Biphenyls co-treated with Dibenzofurans, Polychlorinated co-treated with Polychlorinated Dibenzodioxins analog] results in increased expression of CYP1A1 mRNA (PMID 12883090)
- [Polychlorinated Biphenyls co-treated with Dibenzofurans, Polychlorinated co-treated with Polychlorinated Dibenzodioxins analog] results in increased expression of CYP1A1 protein (PMID 12883090)
- [Polychlorinated Biphenyls co-treated with Polychlorinated Dibenzodioxins co-treated with Dibenzofurans, Polychlorinated] results in increased expression of CYP1A1 mRNA (PMID 15858227)
- [Polychlorinated Biphenyls co-treated with Polychlorinated Dibenzodioxins co-treated with Dibenzofurans, Polychlorinated] results in increased expression of CYP1B1 mRNA (PMID 15858227)
- [Hydrocarbons, Chlorinated co-treated with Polychlorinated Biphenyls co-treated with methylmercuric chloride co-treated with Dibenzofurans, Polychlorinated co-treated with Polychlorinated Dibenzodioxins] results in increased expression of CYP2A3 mRNA (PMID 30744511)
- [Polychlorinated Biphenyls co-treated with Dibenzofurans, Polychlorinated co-treated with Polychlorinated Dibenzodioxins analog] results in decreased expression of CYP2B1 mRNA (PMID 12883090)
- [Polychlorinated Biphenyls co-treated with Dibenzofurans, Polychlorinated co-treated with Polychlorinated Dibenzodioxins analog] results in decreased expression of CYP2B1 protein (PMID 12883090)
- [Hydrocarbons, Chlorinated co-treated with Polychlorinated Biphenyls co-treated with methylmercuric chloride co-treated with Dibenzofurans, Polychlorinated co-treated with Polychlorinated Dibenzodioxins] results in increased expression of CYP2B2 mRNA (PMID 30744511)
- [Hydrocarbons, Chlorinated co-treated with Polychlorinated Biphenyls co-treated with methylmercuric chloride co-treated with Dibenzofurans, Polychlorinated co-treated with Polychlorinated Dibenzodioxins] results in increased expression of CYP2C12 mRNA (PMID 30744511)
- [Hydrocarbons, Chlorinated co-treated with Polychlorinated Biphenyls co-treated with methylmercuric chloride co-treated with Dibenzofurans, Polychlorinated co-treated with Polychlorinated Dibenzodioxins] results in increased expression of CYP2C7 mRNA (PMID 30744511)
- [3,4,5,3',4'-pentachlorobiphenyl co-treated with 3,4,5,3',4',5'-hexachlorobiphenyl co-treated with Dibenzofurans, Polychlorinated co-treated with Polychlorinated Dibenzodioxins] results in increased expression of CYP4A2 mRNA (PMID 30744511)
- [Hydrocarbons, Chlorinated co-treated with Polychlorinated Biphenyls co-treated with methylmercuric chloride co-treated with Dibenzofurans, Polychlorinated co-treated with Polychlorinated Dibenzodioxins] results in increased expression of DBP mRNA (PMID 30744511)
- [Polychlorinated Biphenyls co-treated with Polychlorinated Dibenzodioxins co-treated with Dibenzofurans, Polychlorinated] results in decreased expression of DNMT1 mRNA (PMID 15858227)
- [Hydrocarbons, Chlorinated co-treated with Polychlorinated Biphenyls co-treated with methylmercuric chloride co-treated with Dibenzofurans, Polychlorinated co-treated with Polychlorinated Dibenzodioxins] results in increased expression of EPHX1 mRNA (PMID 30744511)
- [3,4,5,3',4'-pentachlorobiphenyl co-treated with 3,4,5,3',4',5'-hexachlorobiphenyl co-treated with Dibenzofurans, Polychlorinated co-treated with Polychlorinated Dibenzodioxins] results in increased expression of ESM1 mRNA (PMID 30744511)
- [Polychlorinated Biphenyls co-treated with Dibenzofurans, Polychlorinated co-treated with Polychlorinated Dibenzodioxins analog] results in decreased expression of ESR1 mRNA (PMID 12883090)
- [Polychlorinated Biphenyls co-treated with Polychlorinated Dibenzodioxins co-treated with Dibenzofurans, Polychlorinated] results in decreased expression of ESR1 mRNA (PMID 15858227)
- [3,4,5,3',4'-pentachlorobiphenyl co-treated with 3,4,5,3',4',5'-hexachlorobiphenyl co-treated with Dibenzofurans, Polychlorinated co-treated with Polychlorinated Dibenzodioxins] results in decreased expression of FAM13A mRNA (PMID 30744511)
- [3,4,5,3',4'-pentachlorobiphenyl co-treated with 3,4,5,3',4',5'-hexachlorobiphenyl co-treated with Dibenzofurans, Polychlorinated co-treated with Polychlorinated Dibenzodioxins] results in decreased expression of GNG13 mRNA (PMID 30744511)
- [Hydrocarbons, Chlorinated co-treated with Polychlorinated Biphenyls co-treated with methylmercuric chloride co-treated with Dibenzofurans, Polychlorinated co-treated with Polychlorinated Dibenzodioxins] results in increased expression of GSTM2 mRNA (PMID 30744511)
- [Hydrocarbons, Chlorinated co-treated with Polychlorinated Biphenyls co-treated with methylmercuric chloride co-treated with Dibenzofurans, Polychlorinated co-treated with Polychlorinated Dibenzodioxins] results in increased expression of GSTT3 mRNA (PMID 30744511)
- [3,4,5,3',4'-pentachlorobiphenyl co-treated with 3,4,5,3',4',5'-hexachlorobiphenyl co-treated with Dibenzofurans, Polychlorinated co-treated with Polychlorinated Dibenzodioxins] results in increased expression of HAMP mRNA (PMID 30744511)
- [3,4,5,3',4'-pentachlorobiphenyl co-treated with 3,4,5,3',4',5'-hexachlorobiphenyl co-treated with Dibenzofurans, Polychlorinated co-treated with Polychlorinated Dibenzodioxins] results in decreased expression of HBA-A3 mRNA (PMID 30744511)
- [3,4,5,3',4'-pentachlorobiphenyl co-treated with 3,4,5,3',4',5'-hexachlorobiphenyl co-treated with Dibenzofurans, Polychlorinated co-treated with Polychlorinated Dibenzodioxins] results in increased expression of HRASLS mRNA (PMID 30744511)
- [Hydrocarbons, Chlorinated co-treated with Polychlorinated Biphenyls co-treated with methylmercuric chloride co-treated with Dibenzofurans, Polychlorinated co-treated with Polychlorinated Dibenzodioxins] results in decreased expression of IGFBP6 mRNA (PMID 30744511)
- [Hydrocarbons, Chlorinated co-treated with Polychlorinated Biphenyls co-treated with methylmercuric chloride co-treated with Dibenzofurans, Polychlorinated co-treated with Polychlorinated Dibenzodioxins] results in increased expression of IRX1 mRNA (PMID 30744511)
- [Hydrocarbons, Chlorinated co-treated with Polychlorinated Biphenyls co-treated with methylmercuric chloride co-treated with Dibenzofurans, Polychlorinated co-treated with Polychlorinated Dibenzodioxins] results in decreased expression of KLKB1 mRNA (PMID 30744511)
- [Hydrocarbons, Chlorinated co-treated with Polychlorinated Biphenyls co-treated with methylmercuric chloride co-treated with Dibenzofurans, Polychlorinated co-treated with Polychlorinated Dibenzodioxins] results in increased expression of MAB21L3 mRNA (PMID 30744511)
- [Hydrocarbons, Chlorinated co-treated with Polychlorinated Biphenyls co-treated with methylmercuric chloride co-treated with Dibenzofurans, Polychlorinated co-treated with Polychlorinated Dibenzodioxins] results in increased expression of ME1 mRNA (PMID 30744511)
- [Hydrocarbons, Chlorinated co-treated with Polychlorinated Biphenyls co-treated with methylmercuric chloride co-treated with Dibenzofurans, Polychlorinated co-treated with Polychlorinated Dibenzodioxins] results in increased expression of MIF mRNA (PMID 30744511)
- [Hydrocarbons, Chlorinated co-treated with Polychlorinated Biphenyls co-treated with methylmercuric chloride co-treated with Dibenzofurans, Polychlorinated co-treated with Polychlorinated Dibenzodioxins] results in decreased expression of NAMPT mRNA (PMID 30744511)
- [3,4,5,3',4'-pentachlorobiphenyl co-treated with 3,4,5,3',4',5'-hexachlorobiphenyl co-treated with Dibenzofurans, Polychlorinated co-treated with Polychlorinated Dibenzodioxins] results in increased expression of NAT8 mRNA (PMID 30744511)
- [3,4,5,3',4'-pentachlorobiphenyl co-treated with 3,4,5,3',4',5'-hexachlorobiphenyl co-treated with Dibenzofurans, Polychlorinated co-treated with Polychlorinated Dibenzodioxins] results in increased expression of NAT8F2 mRNA (PMID 30744511)
- [Hydrocarbons, Chlorinated co-treated with Polychlorinated Biphenyls co-treated with methylmercuric chloride co-treated with Dibenzofurans, Polychlorinated co-treated with Polychlorinated Dibenzodioxins] results in increased expression of NAT8F4 mRNA (PMID 30744511)
- [3,4,5,3',4'-pentachlorobiphenyl co-treated with 3,4,5,3',4',5'-hexachlorobiphenyl co-treated with Dibenzofurans, Polychlorinated co-treated with Polychlorinated Dibenzodioxins] results in decreased expression of PGPEP1 mRNA (PMID 30744511)
- [Hydrocarbons, Chlorinated co-treated with Polychlorinated Biphenyls co-treated with methylmercuric chloride co-treated with Dibenzofurans, Polychlorinated co-treated with Polychlorinated Dibenzodioxins] results in increased expression of PRKCDBP mRNA (PMID 30744511)
- [3,4,5,3',4'-pentachlorobiphenyl co-treated with 3,4,5,3',4',5'-hexachlorobiphenyl co-treated with Dibenzofurans, Polychlorinated co-treated with Polychlorinated Dibenzodioxins] results in increased expression of RGS4 mRNA (PMID 30744511)
- [3,4,5,3',4'-pentachlorobiphenyl co-treated with 3,4,5,3',4',5'-hexachlorobiphenyl co-treated with Dibenzofurans, Polychlorinated co-treated with Polychlorinated Dibenzodioxins] results in increased expression of SLC35C2 mRNA (PMID 30744511)
- [Hydrocarbons, Chlorinated co-treated with Polychlorinated Biphenyls co-treated with methylmercuric chloride co-treated with Dibenzofurans, Polychlorinated co-treated with Polychlorinated Dibenzodioxins] results in increased expression of SLC35C2 mRNA (PMID 30744511)
- [Hydrocarbons, Chlorinated co-treated with Polychlorinated Biphenyls co-treated with methylmercuric chloride co-treated with Dibenzofurans, Polychlorinated co-treated with Polychlorinated Dibenzodioxins] results in increased expression of SULT1B1 mRNA (PMID 30744511)
- [3,4,5,3',4'-pentachlorobiphenyl co-treated with 3,4,5,3',4',5'-hexachlorobiphenyl co-treated with Dibenzofurans, Polychlorinated co-treated with Polychlorinated Dibenzodioxins] results in decreased expression of TMEM150C mRNA (PMID 30744511)
- [3,4,5,3',4'-pentachlorobiphenyl co-treated with 3,4,5,3',4',5'-hexachlorobiphenyl co-treated with Dibenzofurans, Polychlorinated co-treated with Polychlorinated Dibenzodioxins] results in decreased expression of TPT1 mRNA (PMID 30744511)
- [Hydrocarbons, Chlorinated co-treated with Polychlorinated Biphenyls co-treated with methylmercuric chloride co-treated with Dibenzofurans, Polychlorinated co-treated with Polychlorinated Dibenzodioxins] results in increased expression of TSKU mRNA (PMID 30744511)
- [Hydrocarbons, Chlorinated co-treated with Polychlorinated Biphenyls co-treated with methylmercuric chloride co-treated with Dibenzofurans, Polychlorinated co-treated with Polychlorinated Dibenzodioxins] results in increased expression of UBD mRNA (PMID 30744511)
- [3,4,5,3',4'-pentachlorobiphenyl co-treated with 3,4,5,3',4',5'-hexachlorobiphenyl co-treated with Dibenzofurans, Polychlorinated co-treated with Polychlorinated Dibenzodioxins] results in decreased expression of UGT2B mRNA (PMID 30744511)
